MNXR135195: GDPglucose:1,4-beta-D-glucan 4-beta-D-glucosyltransferase

Reaction: GDP = GDP-alpha-D-glucose
Not balanced or not checked.
Compounds:
- GDP (MNXM1103285; chebi:58189), C10H12N5O11P2, charge -3, SMILES NC1=NC2=C(N=CN2[C@@H]2O[C@H](COP(=O)([O-])OP(=O)([O-])[O-])[C@@H](O)[C@H]2O)C(=O)N1
- GDP-alpha-D-glucose (MNXM731345; chebi:62230), C16H23N5O16P2, charge -2, SMILES NC1=NC2=C(N=CN2[C@@H]2O[C@H](COP(=O)([O-])OP(=O)([O-])O[C@H]3O[C@H](CO)[C@@H](O)[C@H](O)[C@H]3O)[C@@H](O)[C@H]2O)C(=O)N1
EC numbers: 2.4.1.29 (cellulose synthase (GDP-forming))

The same reaction in each source database:
- ModelSEED rxn06273 (GDPglucose:1,4-beta-D-glucan 4-beta-D-glucosyltransferase; R02890): GDP = GDP-glucose
